tetraacyldisaccharide 4'-kinase
Rhea reaction RHEA:67840 (part 1 of 2)

Enzyme classification: EC 2.7.1.130, tetraacyldisaccharide 4'-kinase
Equation: a lipid A disaccharide + ATP = a lipid IVA + ADP + H(+)
Participants:
- a lipid A disaccharide [2,3,2',3'-tetrakis[(3R)-3-hydroxyacyl]-α-D-glucosaminyl-1,6-β-D-glucosamine 1-phosphate(2−)]: CHEBI:176343; formula C24H35N2O20PR4, charge -2; SMILES *[C@@H](O)CC(=O)N[C@H]1[C@H](OC[C@H]2O[C@H](OP(=O)([O-])[O-])[C@H](NC(=O)C[C@@H](*)O)[C@@H](OC(=O)C[C@@H](*)O)[C@@H]2O)O[C@H](CO)[C@@H](O)[C@@H]1OC(=O)C[C@@H](*)O
- ATP [ATP(4−)]: CHEBI:30616; formula C10H12N5O13P3, charge -4; SMILES Nc1ncnc2c1ncn2[C@@H]1O[C@H](COP(=O)([O-])OP(=O)([O-])OP(=O)([O-])[O-])[C@@H](O)[C@H]1O
- a lipid IVA [a lipid IVA(4−)]: CHEBI:176425; formula C24H34N2O23P2R4, charge -4; SMILES *[C@@H](O)CC(=O)N[C@H]1[C@H](OC[C@H]2O[C@H](OP(=O)([O-])[O-])[C@H](NC(=O)C[C@@H](*)O)[C@@H](OC(=O)C[C@@H](*)O)[C@@H]2O)O[C@H](CO)[C@@H](OP(=O)([O-])[O-])[C@@H]1OC(=O)C[C@@H](*)O
- ADP [ADP(3−)]: CHEBI:456216; formula C10H12N5O10P2, charge -3; SMILES Nc1ncnc2c1ncn2[C@@H]1O[C@H](COP(=O)([O-])OP(=O)([O-])[O-])[C@@H](O)[C@H]1O
- H(+) [hydron]: CHEBI:15378; formula H, charge 1; SMILES [H+]
Reaction SMILES (left to right): *[C@@H](O)CC(=O)N[C@H]1[C@H](OC[C@H]2O[C@H](OP(=O)([O-])[O-])[C@H](NC(=O)C[C@@H](*)O)[C@@H](OC(=O)C[C@@H](*)O)[C@@H]2O)O[C@H](CO)[C@@H](O)[C@@H]1OC(=O)C[C@@H](*)O.NC1=NC=NC2=C1N=CN2[C@@H]1O[C@H](COP(=O)([O-])OP(=O)([O-])OP(=O)([O-])[O-])[C@@H](O)[C@H]1O>>*[C@@H](O)CC(=O)N[C@H]1[C@H](OC[C@H]2O[C@H](OP(=O)([O-])[O-])[C@H](NC(=O)C[C@@H](*)O)[C@@H](OC(=O)C[C@@H](*)O)[C@@H]2O)O[C@H](CO)[C@@H](OP(=O)([O-])[O-])[C@@H]1OC(=O)C[C@@H](*)O.NC1=NC=NC2=C1N=CN2[C@@H]1O[C@H](COP(=O)([O-])OP(=O)([O-])[O-])[C@@H](O)[C@H]1O.[H+]
Status: approved, chemically balanced.
Gene Ontology function: GO:0009029 lipid-A 4'-kinase activity
Cross-references: MetaCyc RXN-22485
General form of 1 reaction(s):
- lipid A disaccharide (E. coli) + ATP = lipid IVA (E. coli) + ADP + H(+) (RHEA:20700)

Enzymes curated in Swiss-Prot (375 proteins, 375 organisms):
- Acidithiobacillus ferrooxidans (strain ATCC 23270 / DSM 14882 / CIP 104768 / NCIMB 8455) (Ferrobacillus ferrooxidans (strain ATCC 23270)): lpxK, Tetraacyldisaccharide 4'-kinase (B7J512; by sequence model)
- Acidithiobacillus ferrooxidans (strain ATCC 53993 / BNL-5-31) (Leptospirillum ferrooxidans (ATCC 53993)): lpxK, Tetraacyldisaccharide 4'-kinase (B5EMX2; by sequence model)
- Acidovorax ebreus (strain TPSY) (Diaphorobacter sp. (strain TPSY)): lpxK, Tetraacyldisaccharide 4'-kinase (B9MI83; by sequence model)
- Acidovorax sp. (strain JS42): lpxK, Tetraacyldisaccharide 4'-kinase (A1W892; by sequence model)
- Actinobacillus pleuropneumoniae serotype 3 (strain JL03): lpxK, Tetraacyldisaccharide 4'-kinase (B0BQL1; by sequence model)
- Actinobacillus pleuropneumoniae serotype 5b (strain L20): lpxK, Tetraacyldisaccharide 4'-kinase (A3N1S8; by sequence model)
- Actinobacillus pleuropneumoniae serotype 7 (strain AP76): lpxK, Tetraacyldisaccharide 4'-kinase (B3H250; by sequence model)
- Actinobacillus succinogenes (strain ATCC 55618 / DSM 22257 / CCUG 43843 / 130Z): lpxK, Tetraacyldisaccharide 4'-kinase (A6VQ32; by sequence model)
- Aeromonas hydrophila subsp. hydrophila (strain ATCC 7966 / DSM 30187 / BCRC 13018 / CCUG 14551 / JCM 1027 / KCTC 2358 / NCIMB 9240 / NCTC 8049): lpxK, Tetraacyldisaccharide 4'-kinase (A0KLY1; by sequence model)
- Aeromonas salmonicida (strain A449): lpxK, Tetraacyldisaccharide 4'-kinase (A4SL68; by sequence model)
- Afipia carboxidovorans (strain ATCC 49405 / DSM 1227 / KCTC 32145 / OM5) (Oligotropha carboxidovorans): lpxK, Tetraacyldisaccharide 4'-kinase (B6JIX8; by sequence model)
- Agrobacterium fabrum (strain C58 / ATCC 33970) (Agrobacterium tumefaciens (strain C58)): lpxK, Tetraacyldisaccharide 4'-kinase (Q8UHI5; by sequence model)
- Albidiferax ferrireducens (strain ATCC BAA-621 / DSM 15236 / T118) (Rhodoferax ferrireducens): lpxK, Tetraacyldisaccharide 4'-kinase (Q21TN9; by sequence model)
- Alcanivorax borkumensis (strain ATCC 700651 / DSM 11573 / NCIMB 13689 / SK2): lpxK, Tetraacyldisaccharide 4'-kinase (Q0VQP4; by sequence model)
- Aliarcobacter butzleri (strain RM4018) (Arcobacter butzleri): lpxK, Tetraacyldisaccharide 4'-kinase (A8EU81; by sequence model)
- Aliivibrio fischeri (strain ATCC 700601 / ES114) (Vibrio fischeri): lpxK, Tetraacyldisaccharide 4'-kinase (Q5E0F1; by sequence model)
- Aliivibrio fischeri (strain MJ11) (Vibrio fischeri): lpxK, Tetraacyldisaccharide 4'-kinase (B5ETK5; by sequence model)
- Aliivibrio salmonicida (strain LFI1238) (Vibrio salmonicida (strain LFI1238)): lpxK, Tetraacyldisaccharide 4'-kinase (B6ES04; by sequence model)
- Alkalilimnicola ehrlichii (strain ATCC BAA-1101 / DSM 17681 / MLHE-1): lpxK, Tetraacyldisaccharide 4'-kinase (Q0A8Q4; by sequence model)
- Anaeromyxobacter dehalogenans (strain 2CP-C): lpxK, Tetraacyldisaccharide 4'-kinase (Q2IL55; by sequence model)
- Anaeromyxobacter dehalogenans (strain ATCC BAA-258 / DSM 21875 / 2CP-1): lpxK, Tetraacyldisaccharide 4'-kinase (B8JE66; by sequence model)
- Anaeromyxobacter sp. (strain Fw109-5): lpxK, Tetraacyldisaccharide 4'-kinase (A7HDI5; by sequence model)
- Anaeromyxobacter sp. (strain K): lpxK, Tetraacyldisaccharide 4'-kinase (B4UHQ4; by sequence model)
- Aquifex aeolicus (strain VF5): lpxK, Tetraacyldisaccharide 4'-kinase (O67572; by sequence model)
- Arabidopsis thaliana (Mouse-ear cress): LPXK, Probable tetraacyldisaccharide 4'-kinase, mitochondrial (Q8LEA0)
- Aromatoleum aromaticum (strain DSM 19018 / LMG 30748 / EbN1) (Azoarcus sp. (strain EbN1)): lpxK, Tetraacyldisaccharide 4'-kinase (Q5P108; by sequence model)
- Azoarcus olearius: lpxK, Tetraacyldisaccharide 4'-kinase (A1K5I2; by sequence model)
- Azorhizobium caulinodans (strain ATCC 43989 / DSM 5975 / JCM 20966 / LMG 6465 / NBRC 14845 / NCIMB 13405 / ORS 571): lpxK, Tetraacyldisaccharide 4'-kinase (A8I6A3; by sequence model)
- Azotobacter vinelandii (strain DJ / ATCC BAA-1303): lpxK, Tetraacyldisaccharide 4'-kinase (C1DR19; by sequence model)
- Bacteroides fragilis (strain ATCC 25285 / DSM 2151 / CCUG 4856 / JCM 11019 / LMG 10263 / NCTC 9343 / Onslow / VPI 2553 / EN-2): lpxK, Tetraacyldisaccharide 4'-kinase (Q5LAA4; by sequence model)
- Bacteroides fragilis (strain YCH46): lpxK, Tetraacyldisaccharide 4'-kinase (Q64QN6; by sequence model)
- Bacteroides thetaiotaomicron (strain ATCC 29148 / DSM 2079 / JCM 5827 / CCUG 10774 / NCTC 10582 / VPI-5482 / E50): lpxK, Tetraacyldisaccharide 4'-kinase (Q8A6K1; by sequence model)
- Bartonella bacilliformis (strain ATCC 35685 / KC583 / Herrer 020/F12,63): lpxK, Tetraacyldisaccharide 4'-kinase (A1UU03; by sequence model)
- Bartonella henselae (strain ATCC 49882 / DSM 28221 / CCUG 30454 / Houston 1) (Rochalimaea henselae): lpxK, Tetraacyldisaccharide 4'-kinase (Q6G4R6; by sequence model)
- Bartonella quintana (strain Toulouse) (Rochalimaea quintana): lpxK, Tetraacyldisaccharide 4'-kinase (Q6G0J6; by sequence model)
- Bartonella tribocorum (strain DSM 28219 / CCUG 45778 / CIP 105476 / IBS 506): lpxK, Tetraacyldisaccharide 4'-kinase (A9IN76; by sequence model)
- Bdellovibrio bacteriovorus (strain ATCC 15356 / DSM 50701 / NCIMB 9529 / HD100): lpxK, Tetraacyldisaccharide 4'-kinase (Q6MMX4; by sequence model)
- Blochmanniella floridana: lpxK, Tetraacyldisaccharide 4'-kinase (Q7VR45; by sequence model)
- Blochmanniella pennsylvanica (strain BPEN): lpxK, Tetraacyldisaccharide 4'-kinase (Q492T0; by sequence model)
- Bordetella avium (strain 197N): lpxK, Tetraacyldisaccharide 4'-kinase (Q2KZE8; by sequence model)
- Bordetella bronchiseptica (strain ATCC BAA-588 / NCTC 13252 / RB50) (Alcaligenes bronchisepticus): lpxK, Tetraacyldisaccharide 4'-kinase (Q7WKU5; by sequence model)
- Bordetella parapertussis (strain 12822 / ATCC BAA-587 / NCTC 13253): lpxK, Tetraacyldisaccharide 4'-kinase (Q7W7F7; by sequence model)
- Bordetella pertussis (strain Tohama I / ATCC BAA-589 / NCTC 13251): lpxK, Tetraacyldisaccharide 4'-kinase (Q7VVB2; by sequence model)
- Bordetella petrii (strain ATCC BAA-461 / DSM 12804 / CCUG 43448 / CIP 107267 / Se-1111R): lpxK, Tetraacyldisaccharide 4'-kinase (A9IQ28; by sequence model)
- Bradyrhizobium diazoefficiens (strain JCM 10833 / BCRC 13528 / IAM 13628 / NBRC 14792 / USDA 110): lpxK, Tetraacyldisaccharide 4'-kinase (Q89DC5; by sequence model)
- Bradyrhizobium sp. (strain BTAi1 / ATCC BAA-1182): lpxK, Tetraacyldisaccharide 4'-kinase (A5ECK7; by sequence model)
- Bradyrhizobium sp. (strain ORS 278): lpxK, Tetraacyldisaccharide 4'-kinase (A4Z0S1; by sequence model)
- Brucella abortus (strain 2308): lpxK, Tetraacyldisaccharide 4'-kinase (Q2YIH4; by sequence model)
- Brucella abortus (strain S19): lpxK, Tetraacyldisaccharide 4'-kinase (B2SD13; by sequence model)
- Brucella abortus biovar 1 (strain 9-941): lpxK, Tetraacyldisaccharide 4'-kinase (Q579M9; by sequence model)
- Brucella anthropi (strain ATCC 49188 / DSM 6882 / CCUG 24695 / JCM 21032 / LMG 3331 / NBRC 15819 / NCTC 12168 / Alc 37) (Ochrobactrum anthropi): lpxK, Tetraacyldisaccharide 4'-kinase (A6X3F1; by sequence model)
- Brucella canis (strain ATCC 23365 / NCTC 10854 / RM-666): lpxK, Tetraacyldisaccharide 4'-kinase (A9MDX1; by sequence model)
- Brucella melitensis biotype 1 (strain ATCC 23456 / CCUG 17765 / NCTC 10094 / 16M): lpxK, Tetraacyldisaccharide 4'-kinase (P65325; by sequence model)
- Brucella melitensis biotype 2 (strain ATCC 23457): lpxK, Tetraacyldisaccharide 4'-kinase (C0RKF4; by sequence model)
- Brucella ovis (strain ATCC 25840 / 63/290 / NCTC 10512): lpxK, Tetraacyldisaccharide 4'-kinase (A5VTV9; by sequence model)
- Brucella suis (strain ATCC 23445 / NCTC 10510): lpxK, Tetraacyldisaccharide 4'-kinase (A9WXS0; by sequence model)
- Brucella suis biovar 1 (strain 1330): lpxK, Tetraacyldisaccharide 4'-kinase (P65326; by sequence model)
- Burkholderia ambifaria (strain ATCC BAA-244 / DSM 16087 / CCUG 44356 / LMG 19182 / AMMD) (Burkholderia cepacia (strain AMMD)): lpxK, Tetraacyldisaccharide 4'-kinase (Q0BCH4; by sequence model)
- Burkholderia ambifaria (strain MC40-6): lpxK, Tetraacyldisaccharide 4'-kinase (B1YVD7; by sequence model)
- Burkholderia cenocepacia (strain ATCC BAA-245 / DSM 16553 / LMG 16656 / NCTC 13227 / J2315 / CF5610) (Burkholderia cepacia (strain J2315)): lpxK, Tetraacyldisaccharide 4'-kinase (B4E9F8; by sequence model)
- Burkholderia cenocepacia (strain HI2424): lpxK, Tetraacyldisaccharide 4'-kinase (A0K9W8; by sequence model)
- Burkholderia lata (strain ATCC 17760 / DSM 23089 / LMG 22485 / NCIMB 9086 / R18194 / 383): lpxK, Tetraacyldisaccharide 4'-kinase (Q39DJ6; by sequence model)
- Burkholderia multivorans (strain ATCC 17616 / 249): lpxK, Tetraacyldisaccharide 4'-kinase (A9AGK4; by sequence model)
- Burkholderia orbicola (strain AU 1054): lpxK, Tetraacyldisaccharide 4'-kinase (Q1BU69; by sequence model)
- Burkholderia orbicola (strain MC0-3): lpxK, Tetraacyldisaccharide 4'-kinase (B1JXF5; by sequence model)
- Burkholderia pseudomallei (strain 1710b): lpxK, Tetraacyldisaccharide 4'-kinase (Q3JVA8; by sequence model)
- Burkholderia pseudomallei (strain K96243): lpxK, Tetraacyldisaccharide 4'-kinase (Q63WL3; by sequence model)
- Burkholderia thailandensis (strain ATCC 700388 / DSM 13276 / CCUG 48851 / CIP 106301 / E264): lpxK, Tetraacyldisaccharide 4'-kinase (Q2T0K1; by sequence model)
- Burkholderia vietnamiensis (strain G4 / LMG 22486) (Burkholderia cepacia (strain R1808)): lpxK, Tetraacyldisaccharide 4'-kinase (A4JH77; by sequence model)
- Campylobacter concisus (strain 13826): lpxK, Tetraacyldisaccharide 4'-kinase (A8Z6M1; by sequence model)
- Campylobacter jejuni (strain RM1221): lpxK, Tetraacyldisaccharide 4'-kinase (Q5HUY1; by sequence model)
- Campylobacter jejuni subsp. doylei (strain ATCC BAA-1458 / RM4099 / 269.97): lpxK, Tetraacyldisaccharide 4'-kinase (A7H438; by sequence model)
- Campylobacter jejuni subsp. jejuni serotype O:2 (strain ATCC 700819 / NCTC 11168): lpxK, Tetraacyldisaccharide 4'-kinase (Q9PPA9; by sequence model)
- Campylobacter jejuni subsp. jejuni serotype O:23/36 (strain 81-176): lpxK, Tetraacyldisaccharide 4'-kinase (A1VZF9; by sequence model)
- Campylobacter jejuni subsp. jejuni serotype O:6 (strain 81116 / NCTC 11828): lpxK, Tetraacyldisaccharide 4'-kinase (A8FLM4; by sequence model)
- Caulobacter sp. (strain K31): lpxK, Tetraacyldisaccharide 4'-kinase (B0T114; by sequence model)
- Caulobacter vibrioides (strain ATCC 19089 / CIP 103742 / CB 15) (Caulobacter crescentus): lpxK, Tetraacyldisaccharide 4'-kinase (P58184; by sequence model)
- Caulobacter vibrioides (strain NA1000 / CB15N) (Caulobacter crescentus): lpxK, Tetraacyldisaccharide 4'-kinase (B8GYH3; by sequence model)
- Cereibacter sphaeroides (strain ATCC 17023 / DSM 158 / JCM 6121 / CCUG 31486 / LMG 2827 / NBRC 12203 / NCIMB 8253 / ATH 2.4.1.) (Rhodobacter sphaeroides): lpxK, Tetraacyldisaccharide 4'-kinase (Q3J6I0; by sequence model)
- Cereibacter sphaeroides (strain ATCC 17025 / ATH 2.4.3) (Rhodobacter sphaeroides): lpxK, Tetraacyldisaccharide 4'-kinase (A4WNK8; by sequence model)
- Cereibacter sphaeroides (strain ATCC 17029 / ATH 2.4.9) (Rhodobacter sphaeroides): lpxK, Tetraacyldisaccharide 4'-kinase (A3PFW7; by sequence model)
- Cereibacter sphaeroides (strain KD131 / KCTC 12085) (Rhodobacter sphaeroides): lpxK, Tetraacyldisaccharide 4'-kinase (B9KR99; by sequence model)
- Chelativorans sp. (strain BNC1): lpxK, Tetraacyldisaccharide 4'-kinase (Q11L82; by sequence model)
- Chlamydia abortus (strain DSM 27085 / S26/3) (Chlamydophila abortus): lpxK, Tetraacyldisaccharide 4'-kinase (Q5L6Q2; by sequence model)
- Chlamydia caviae (strain ATCC VR-813 / DSM 19441 / 03DC25 / GPIC) (Chlamydophila caviae): lpxK, Tetraacyldisaccharide 4'-kinase (Q824D6; by sequence model)
- Chlamydia muridarum (strain MoPn / Nigg): lpxK, Tetraacyldisaccharide 4'-kinase (Q9PJZ4; by sequence model)
- Chlamydia pneumoniae (Chlamydophila pneumoniae): lpxK, Tetraacyldisaccharide 4'-kinase (Q9Z823; by sequence model)
- Chlamydia trachomatis serovar D (strain ATCC VR-885 / DSM 19411 / UW-3/Cx): lpxK, Tetraacyldisaccharide 4'-kinase (O84407; by sequence model)
- Chlorobaculum parvum (strain DSM 263 / NCIMB 8327) (Chlorobium vibrioforme subsp. thiosulfatophilum): lpxK, Tetraacyldisaccharide 4'-kinase (B3QLP5; by sequence model)
- Chlorobaculum tepidum (strain ATCC 49652 / DSM 12025 / NBRC 103806 / TLS) (Chlorobium tepidum): lpxK, Tetraacyldisaccharide 4'-kinase (Q8KBV6; by sequence model)
- Chlorobium chlorochromatii (strain CaD3): lpxK, Tetraacyldisaccharide 4'-kinase (Q3AU78; by sequence model)
- Chlorobium limicola (strain DSM 245 / NBRC 103803 / 6330): lpxK, Tetraacyldisaccharide 4'-kinase (B3EG23; by sequence model)
- Chlorobium luteolum (strain DSM 273 / BCRC 81028 / 2530) (Pelodictyon luteolum): lpxK, Tetraacyldisaccharide 4'-kinase (Q3B2C2; by sequence model)
- Chlorobium phaeobacteroides (strain DSM 266 / SMG 266 / 2430): lpxK, Tetraacyldisaccharide 4'-kinase (A1BDV6; by sequence model)
- Chlorobium phaeovibrioides (strain DSM 265 / 1930) (Prosthecochloris vibrioformis (strain DSM 265)): lpxK, Tetraacyldisaccharide 4'-kinase (A4SG46; by sequence model)
- Chromobacterium violaceum (strain ATCC 12472 / DSM 30191 / JCM 1249 / CCUG 213 / NBRC 12614 / NCIMB 9131 / NCTC 9757 / MK): lpxK, Tetraacyldisaccharide 4'-kinase (Q7NSS4; by sequence model)
- Citrobacter koseri (strain ATCC BAA-895 / CDC 4225-83 / SGSC4696): lpxK, Tetraacyldisaccharide 4'-kinase (A8AIG6; by sequence model)
- Colwellia psychrerythraea (strain 34H / ATCC BAA-681) (Vibrio psychroerythus): lpxK, Tetraacyldisaccharide 4'-kinase (Q483B5; by sequence model)
- Coxiella burnetii (strain CbuG_Q212) (Coxiella burnetii (strain Q212)): lpxK, Tetraacyldisaccharide 4'-kinase (B6J0K1; by sequence model)
- Coxiella burnetii (strain CbuK_Q154) (Coxiella burnetii (strain Q154)): lpxK, Tetraacyldisaccharide 4'-kinase (B6J6T1; by sequence model)
- Coxiella burnetii (strain Dugway 5J108-111): lpxK, Tetraacyldisaccharide 4'-kinase (A9KFL0; by sequence model)
- Coxiella burnetii (strain RSA 331 / Henzerling II): lpxK, Tetraacyldisaccharide 4'-kinase (A9ND59; by sequence model)
- Coxiella burnetii (strain RSA 493 / Nine Mile phase I): lpxK, Tetraacyldisaccharide 4'-kinase (Q83D83; by sequence model)
- Cronobacter sakazakii (strain ATCC BAA-894) (Enterobacter sakazakii): lpxK, Tetraacyldisaccharide 4'-kinase (A7MET8; by sequence model)
- Cupriavidus metallidurans (strain ATCC 43123 / DSM 2839 / NBRC 102507 / CH34) (Ralstonia metallidurans): lpxK, Tetraacyldisaccharide 4'-kinase (Q1LR05; by sequence model)
- Cupriavidus necator (strain ATCC 17699 / DSM 428 / KCTC 22496 / NCIMB 10442 / H16 / Stanier 337) (Ralstonia eutropha): lpxK, Tetraacyldisaccharide 4'-kinase (Q0KE17; by sequence model)
- Cupriavidus pinatubonensis (strain JMP 134 / LMG 1197) (Cupriavidus necator (strain JMP 134)): lpxK, Tetraacyldisaccharide 4'-kinase (Q475F8; by sequence model)
- Cytophaga hutchinsonii (strain ATCC 33406 / DSM 1761 / CIP 103989 / NBRC 15051 / NCIMB 9469 / D465): lpxK, Tetraacyldisaccharide 4'-kinase (Q11U43; by sequence model)
- Dechloromonas aromatica (strain RCB): lpxK, Tetraacyldisaccharide 4'-kinase (Q47B43; by sequence model)
- Delftia acidovorans (strain DSM 14801 / SPH-1): lpxK, Tetraacyldisaccharide 4'-kinase (A9BWI4; by sequence model)
- Desulfatibacillum aliphaticivorans: lpxK, Tetraacyldisaccharide 4'-kinase (B8F928; by sequence model)
- Desulfotalea psychrophila (strain LSv54 / DSM 12343): lpxK, Tetraacyldisaccharide 4'-kinase (Q6ALV8; by sequence model)
- Dichelobacter nodosus (strain VCS1703A): lpxK, Tetraacyldisaccharide 4'-kinase (A5EYE3; by sequence model)
- Dinoroseobacter shibae (strain DSM 16493 / NCIMB 14021 / DFL 12): lpxK, Tetraacyldisaccharide 4'-kinase (A8LJV4; by sequence model)
- Ectopseudomonas mendocina (strain ymp) (Pseudomonas mendocina): lpxK, Tetraacyldisaccharide 4'-kinase (A4XSR2; by sequence model)
- Edwardsiella ictaluri (strain 93-146): lpxK, Tetraacyldisaccharide 4'-kinase (C5BAE1; by sequence model)
- Elusimicrobium minutum (strain Pei191): lpxK, Tetraacyldisaccharide 4'-kinase (B2KC48; by sequence model)
- Enterobacter sp. (strain 638): lpxK, Tetraacyldisaccharide 4'-kinase (A4W8T4; by sequence model)
- Erwinia tasmaniensis (strain DSM 17950 / CFBP 7177 / CIP 109463 / NCPPB 4357 / Et1/99): lpxK, Tetraacyldisaccharide 4'-kinase (B2VC73; by sequence model)
- Escherichia coli (strain 55989 / EAEC): lpxK, Tetraacyldisaccharide 4'-kinase (B7LE13; by sequence model)
- Escherichia coli (strain ATCC 8739 / DSM 1576 / NBRC 3972 / NCIMB 8545 / WDCM 00012 / Crooks): lpxK, Tetraacyldisaccharide 4'-kinase (B1IW16; by sequence model)
- Escherichia coli (strain K12 / DH10B): lpxK, Tetraacyldisaccharide 4'-kinase (B1X855; by sequence model)
- Escherichia coli (strain K12 / MC4100 / BW2952): lpxK, Tetraacyldisaccharide 4'-kinase (C4ZQ41; by sequence model)
- Escherichia coli (strain SE11): lpxK, Tetraacyldisaccharide 4'-kinase (B6I8Y7; by sequence model)
- Escherichia coli (strain SMS-3-5 / SECEC): lpxK, Tetraacyldisaccharide 4'-kinase (B1LJU8; by sequence model)
- Escherichia coli (strain UTI89 / UPEC): lpxK, Tetraacyldisaccharide 4'-kinase (Q1RDU3; by sequence model)
- Escherichia coli O127:H6 (strain E2348/69 / EPEC): lpxK, Tetraacyldisaccharide 4'-kinase (B7UN01; by sequence model)
- Escherichia coli O139:H28 (strain E24377A / ETEC): lpxK, Tetraacyldisaccharide 4'-kinase (A7ZK04; by sequence model)
- Escherichia coli O157:H7: lpxK, Tetraacyldisaccharide 4'-kinase (Q8XDH0; by sequence model)
- Escherichia coli O157:H7 (strain EC4115 / EHEC): lpxK, Tetraacyldisaccharide 4'-kinase (B5YT49; by sequence model)
- Escherichia coli O17:K52:H18 (strain UMN026 / ExPEC): lpxK, Tetraacyldisaccharide 4'-kinase (B7NAR4; by sequence model)
- Escherichia coli O1:K1 / APEC: lpxK, Tetraacyldisaccharide 4'-kinase (A1A9J2; by sequence model)
- Escherichia coli O45:K1 (strain S88 / ExPEC): lpxK, Tetraacyldisaccharide 4'-kinase (B7MHM4; by sequence model)
- Escherichia coli O6:K15:H31 (strain 536 / UPEC): lpxK, Tetraacyldisaccharide 4'-kinase (Q0TJD8; by sequence model)
- Escherichia coli O7:K1 (strain IAI39 / ExPEC): lpxK, Tetraacyldisaccharide 4'-kinase (B7NM59; by sequence model)
- Escherichia coli O8 (strain IAI1): lpxK, Tetraacyldisaccharide 4'-kinase (B7M844; by sequence model)
- Escherichia coli O81 (strain ED1a): lpxK, Tetraacyldisaccharide 4'-kinase (B7MS30; by sequence model)
- Escherichia coli O9:H4 (strain HS): lpxK, Tetraacyldisaccharide 4'-kinase (A7ZYL7; by sequence model)
- Escherichia fergusonii (strain ATCC 35469 / DSM 13698 / CCUG 18766 / IAM 14443 / JCM 21226 / LMG 7866 / NBRC 102419 / NCTC 12128 / CDC 0568-73): lpxK, Tetraacyldisaccharide 4'-kinase (B7LN77; by sequence model)
- Flavobacterium johnsoniae (strain ATCC 17061 / DSM 2064 / JCM 8514 / BCRC 14874 / CCUG 350202 / NBRC 14942 / NCIMB 11054 / UW101) (Cytophaga johnsonae): lpxK, Tetraacyldisaccharide 4'-kinase (A5FNE6; by sequence model)
- Flavobacterium psychrophilum (strain ATCC 49511 / DSM 21280 / CIP 103535 / JIP02/86): lpxK, Tetraacyldisaccharide 4'-kinase (A6GZM3; by sequence model)
- Francisella novicida: lpxK, Tetraacyldisaccharide 4'-kinase (Q47909)
- Francisella philomiragia subsp. philomiragia (strain ATCC 25017 / CCUG 19701 / FSC 153 / O#319-036): lpxK, Tetraacyldisaccharide 4'-kinase (B0TWX8; by sequence model)
- Francisella tularensis subsp. holarctica (strain FTNF002-00 / FTA): lpxK, Tetraacyldisaccharide 4'-kinase (A7NE36; by sequence model)
- Francisella tularensis subsp. holarctica (strain LVS): lpxK, Tetraacyldisaccharide 4'-kinase (Q2A1V0; by sequence model)
- Francisella tularensis subsp. holarctica (strain OSU18): lpxK, Tetraacyldisaccharide 4'-kinase (Q0BKJ4; by sequence model)
- Francisella tularensis subsp. mediasiatica (strain FSC147): lpxK, Tetraacyldisaccharide 4'-kinase (B2SF15; by sequence model)
- Francisella tularensis subsp. novicida (strain ATCC 15482 / CCUG 33449 / U112): lpxK, Tetraacyldisaccharide 4'-kinase (A0Q8A0; by sequence model)
- Francisella tularensis subsp. tularensis (strain FSC 198): lpxK, Tetraacyldisaccharide 4'-kinase (Q14JW5; by sequence model)
- Francisella tularensis subsp. tularensis (strain SCHU S4 / Schu 4): lpxK, Tetraacyldisaccharide 4'-kinase (Q5NIG2; by sequence model)
- Francisella tularensis subsp. tularensis (strain WY96-3418): lpxK, Tetraacyldisaccharide 4'-kinase (A4IW67; by sequence model)
- Geobacter metallireducens (strain ATCC 53774 / DSM 7210 / GS-15): lpxK, Tetraacyldisaccharide 4'-kinase (Q39T52; by sequence model)
- Geobacter sp. (strain M21): lpxK, Tetraacyldisaccharide 4'-kinase (C6E5B2; by sequence model)
- Geobacter sulfurreducens (strain ATCC 51573 / DSM 12127 / PCA): lpxK, Tetraacyldisaccharide 4'-kinase (Q74AU2; by sequence model)
- Geotalea uraniireducens (strain Rf4) (Geobacter uraniireducens): lpxK, Tetraacyldisaccharide 4'-kinase (A5G6H1; by sequence model)
- Gillisella ampelina (strain ATCC BAA-846 / DSM 112012 / S4) (Agrobacterium vitis): lpxK, Tetraacyldisaccharide 4'-kinase (B9JSD8; by sequence model)
- Gluconacetobacter diazotrophicus (strain ATCC 49037 / DSM 5601 / CCUG 37298 / CIP 103539 / LMG 7603 / PAl5): lpxK, Tetraacyldisaccharide 4'-kinase (A9H0Y0; by sequence model)
- Gluconobacter oxydans (strain 621H) (Gluconobacter suboxydans): lpxK, Tetraacyldisaccharide 4'-kinase (Q5FPH6; by sequence model)
- Haemophilus ducreyi (strain 35000HP / ATCC 700724): lpxK, Tetraacyldisaccharide 4'-kinase (Q7VP80; by sequence model)
- Haemophilus influenzae (strain 86-028NP): lpxK, Tetraacyldisaccharide 4'-kinase (Q4QPI5; by sequence model)
- Haemophilus influenzae (strain ATCC 51907 / DSM 11121 / KW20 / Rd): lpxK, Tetraacyldisaccharide 4'-kinase (P44491; by sequence model)
- Haemophilus influenzae (strain PittEE): lpxK, Tetraacyldisaccharide 4'-kinase (A5UB80; by sequence model)
- Hahella chejuensis (strain KCTC 2396): lpxK, Tetraacyldisaccharide 4'-kinase (Q2SIN4; by sequence model)
- Halorhodospira halophila (strain DSM 244 / SL1) (Ectothiorhodospira halophila (strain DSM 244 / SL1)): lpxK, Tetraacyldisaccharide 4'-kinase (A1WWF8; by sequence model)
- Halothermothrix orenii (strain H 168 / OCM 544 / DSM 9562): lpxK, Tetraacyldisaccharide 4'-kinase (B8CZC3; by sequence model)
- Hamiltonella defensa subsp. Acyrthosiphon pisum (strain 5AT): lpxK, Tetraacyldisaccharide 4'-kinase (C4K356; by sequence model)
- Helicobacter acinonychis (strain Sheeba): lpxK, Tetraacyldisaccharide 4'-kinase (Q17X64; by sequence model)
- Helicobacter pylori (strain ATCC 700392 / 26695) (Campylobacter pylori): lpxK, Tetraacyldisaccharide 4'-kinase (O25095; by sequence model)
- Helicobacter pylori (strain HPAG1): lpxK, Tetraacyldisaccharide 4'-kinase (Q1CUH3; by sequence model)
- Helicobacter pylori (strain J99 / ATCC 700824) (Campylobacter pylori J99): lpxK, Tetraacyldisaccharide 4'-kinase (Q9ZMB1; by sequence model)
- Herminiimonas arsenicoxydans: lpxK, Tetraacyldisaccharide 4'-kinase (A4G7Y1; by sequence model)
- Histophilus somni (strain 129Pt) (Haemophilus somnus): lpxK, Tetraacyldisaccharide 4'-kinase (Q0I2X7; by sequence model)
- Histophilus somni (strain 2336) (Haemophilus somnus): lpxK, Tetraacyldisaccharide 4'-kinase (B0UT77; by sequence model)
- Hydrogenovibrio crunogenus (strain DSM 25203 / XCL-2) (Thiomicrospira crunogena): lpxK, Tetraacyldisaccharide 4'-kinase (Q31H20; by sequence model)
- Hyphomonas neptunium (strain ATCC 15444): lpxK, Tetraacyldisaccharide 4'-kinase (Q0C4B4; by sequence model)
- Idiomarina loihiensis (strain ATCC BAA-735 / DSM 15497 / L2-TR): lpxK, Tetraacyldisaccharide 4'-kinase (Q5QU37; by sequence model)
- Jannaschia sp. (strain CCS1): lpxK, Tetraacyldisaccharide 4'-kinase (Q28VE6; by sequence model)
- Janthinobacterium sp. (strain Marseille) (Minibacterium massiliensis): lpxK, Tetraacyldisaccharide 4'-kinase (A6T172; by sequence model)
- Klebsiella pneumoniae subsp. pneumoniae (strain ATCC 700721 / MGH 78578): lpxK, Tetraacyldisaccharide 4'-kinase (A6T707; by sequence model)
- Koribacter versatilis (strain Ellin345): lpxK, Tetraacyldisaccharide 4'-kinase (Q1IHD2; by sequence model)
- Legionella pneumophila (strain Corby): lpxK, Tetraacyldisaccharide 4'-kinase (A5ICX5; by sequence model)
- Legionella pneumophila (strain Lens): lpxK, Tetraacyldisaccharide 4'-kinase (Q5WVN3; by sequence model)
- Legionella pneumophila (strain Paris): lpxK, Tetraacyldisaccharide 4'-kinase (Q5X499; by sequence model)
